Candidate Homo sapiens genes, from OCR of the figure and alias matching: SMO, AGER, RELA, REL, TNP2, STAR
Candidate Mus musculus genes, from OCR of the figure and alias matching: Smo, da, Ager, Rela, Rel, Tnp2, Star

Caption: Potential pathway regulated by ING3. (A) GeneMANIA analysis revealed interaction between ING3 and a core protein of the NF-κB pathway, while Kyoto Encyclopedia of Genes and Genomes pathway analysis demonstrated that ING3 may regulate the NF-κB pathway. (B) The NF-κB pathway is involved in the RAS signaling pathway. (C) The NF-κB pathway is involved in transcriptional misregulation in cancer. ING3, inhibitor of growth 3.
Paper: Overexpression of ING3 is associated with attenuation of migration and invasion in breast cancer. Huimeng Li, et al. Exp Ther Med. 2021 Jul;22(1):699. PMC8120550, F8
Pathway figure: Overexpression of ING3 is associated with attenuation of migration and invasion in breast cancer
